Relations of Homo sapiens RBM7 in PhosphoSitePlus, through Pathway Commons

RBM7 has its phosphorylation controlled by MAPKAPK2 [PMID 15302935, 16674116, 16964243, 18212344, 18669648, 18707149 and 28 more].